polyadenylation of mrna

Organism: Homo sapiens
Source: BioCarta (as imported by the Pathway Interaction Database) cpsfpathway

Outcomes:
- mRNA polyadenylation: positive regulators: PAB II (PABPN1)

Steps (the source gives no order; links and order are inferred where one step's product is used by another):

(1)
Equation: CPSF/PAP/polyadenylated mRNA → CPSF/PAP + polyadenylated mRNA
Takes place in: nucleus
Where:
  CPSF/PAP/polyadenylated mRNA = complex of polynucleotide adenylyltransferase (PAPOLA), polyadenylated mRNA, CPSF
  CPSF = any of CPSF3, CPSF4, CPSF1, CPSF2
  CPSF/PAP = complex of polynucleotide adenylyltransferase (PAPOLA), CPSF
Followed by: step 2, step 4

(2)
Equation: CPSF/PAP + pre-mRNA → CPSF/PAP/pre-mRNA
Takes place in: nucleus
Where:
  CPSF/PAP/pre-mRNA = complex of polynucleotide adenylyltransferase (PAPOLA), CPSF, pre-mRNA
Followed by: step 3

(3)
Equation: CPSF/PAP/pre-mRNA → CPSF/PAP/mRNA
Takes place in: nucleus
Catalyst: CSTF
Where:
  CPSF/PAP/mRNA = complex of polynucleotide adenylyltransferase (PAPOLA), mRNA, CPSF
  CSTF = complex of CSTF3, CSTF2, CSTF1

(4) Transport
Equation: polyadenylated mRNA [nucleus] → polyadenylated mRNA [endoplasmic reticulum]

Members (9): CPSF1, CPSF2, CPSF3, CPSF4, CSTF1, CSTF2, CSTF3, PABPN1, PAPOLA